One subsystem of iLF82_1304, a genome-scale metabolic model of Escherichia coli LF82: 3 reactions and 3 genes.

1. O-acetyl-L-serine sulfhydrylase, EC 2.5.1.47
   O-Acetyl-L-serine + Thiosulfate → Acetate + S-Sulfo-L-cysteine  (cytosol)
   Genes: cysM [LF82_0419]
   Rhea 30891, 30893; KEGG R03132; MetaNetX MNXR95415

2. Glutathione peridoxase, EC 1.11.1.9
   2 Reduced glutathione + Hydrogen peroxide → Oxidized glutathione + 2 H2O  (cytosol)
   Genes: btuE [LF82_0251]
   Rhea 16833, 16836; KEGG R00274; MetaNetX MNXR100446

3. Agmatine/putrescine antiporter (periplasm)
   Agmatine [periplasm] + Putrescine [cytosol] ⇌ Agmatine [cytosol] + Putrescine [periplasm]
   Genes: pheP [LF82_1637]
   MetaNetX MNXR95553

Subsystem: Exchange